Organism: Escherichia coli K-12 MG1655
Source: EcoCyc 27.1

Reaction steps:
1. pyruvate + D-glyceraldehyde 3-phosphate + H+ => CO2 + 1-deoxy-D-xylulose 5-phosphate (EC 2.2.1.7)
   enzyme: 1-deoxy-D-xylulose-5-phosphate synthase, encoded by dxs (b0420); cofactors: thiamine diphosphate; inhibited by fluoropyruvate (competitive), methyl-acetylphosphonate (competitive); Km D-glyceraldehyde 3-phosphate 28 µM, pyruvate 48.7 µM, D-glyceraldehyde 3-phosphate 23.5 µM, pyruvate 2900 µM, pyruvate 1100 µM, D-glyceraldehyde 3-phosphate 226 µM, D-glyceraldehyde 3-phosphate 240 µM, pyruvate 96 µM; kcat D-glyceraldehyde 3-phosphate 1.7 /s, pyruvate 2.56 /s, pyruvate 4.1 /s; evidence: experimental, PMID 12597635, 9371765, 10648511, 9482846, 11520037, 21878632, 23824585. Note: The kinetic constants vary under different buffer conditions [PMID 19778006, 21878632].  The thiamine diphosphate analog 2'-methoxythiamin diphosphate (MeOThDP) can support low levels of enzymatic activity in place of ThDP [PMID 26813608].
2. H+ + 1-deoxy-D-xylulose 5-phosphate + NADPH <=> 2-C-methyl-D-erythritol 4-phosphate + NADP+ (EC 1.1.1.267)
   enzyme: 1-deoxy-D-xylulose 5-phosphate reductoisomerase, encoded by dxr (b0173); cofactors: NADPH, Mn2+; inhibited by fosmidomycin; Km 1-deoxy-D-xylulose 5-phosphate 3.1 µM, 1-deoxy-D-xylulose 5-phosphate 45 µM, 1-deoxy-D-xylulose 5-phosphate 50 µM, 1-deoxy-D-xylulose 5-phosphate 81 µM, 1-deoxy-D-xylulose 5-phosphate 250 µM, 1-deoxy-D-xylulose 5-phosphate 61 µM, 1-deoxy-D-xylulose 5-phosphate 73 µM, NADPH 0.5 µM, 1-deoxy-D-xylulose 5-phosphate 17 µM, NADPH 7.4 µM; kcat 1-deoxy-D-xylulose 5-phosphate 29 /s, 1-deoxy-D-xylulose 5-phosphate 33 /s, 1-deoxy-D-xylulose 5-phosphate 38 /s; evidence: experimental, PMID 10787409, 9707569, 15567415, 23414808. Note: Quite a few kinetic values have been determined for Dxr, at various pH values and with varying cofactors. One analysis gives Km values of 250 µM for 1-deoxy-D-xylylose 5-phosphate (DXP) and 7.4 µM for NADPH when Mn2+ is the cofactor. When Mg2+ is the cofactor, these values are 99 µM and 18 µM, respectively. When Co2+ is the cofactor, these values are 60 µM and 8.8 µM, respectively [PMID 10787409]. At pH 7.8, the Km for DXP also varies by cofactor, with values of 17 µM for Mn2+, 210 µM for Mg2+, and 2 µM for Co2+. At pH 6.0, the values are 520 µM for Mn2+ and 17mM for Co2+ [PMID 15567415]. Under saturating NADPH conditions, a Km of 54 µM for DXP is reported [PMID 15938625].  Although this reaction is reversible, the production of 2-C-methyl-D-erythritol-4-phosphate is heavily favored in vivo [PMID 12230556].
3. H+ + 2-C-methyl-D-erythritol 4-phosphate + CTP => 4-(cytidine 5'-diphospho)-2-C-methyl-D-erythritol + diphosphate (EC 2.7.7.60)
   enzyme: 2-C-methyl-D-erythritol 4-phosphate cytidylyltransferase, encoded by ispD (b2747); cofactors: Mg2+; Km CTP 58 µM, 2-C-methyl-D-erythritol 4-phosphate 370 µM, 2-C-methyl-D-erythritol 4-phosphate 61 µM, CTP 760 µM, 2-C-methyl-D-erythritol 4-phosphate 3.14 µM, CTP 131 µM; kcat 2-C-methyl-D-erythritol 4-phosphate 48.4 /s, CTP 54.1 /s; evidence: experimental, PMID 10518523, 15379557, 15649375
4. 4-(cytidine 5'-diphospho)-2-C-methyl-D-erythritol + ATP => H+ + 2-phospho-4-(cytidine 5'-diphospho)-2-C-methyl-D-erythritol + ADP (EC 2.7.1.148)
   enzyme: 4-(cytidine 5'-diphospho)-2-C-methyl-D-erythritol kinase, encoded by ispE (b1208); cofactors: Mg2+; Km 4-(cytidine 5'-diphospho)-2-C-methyl-D-erythritol 200 µM, ATP 20 µM; evidence: experimental, PMID 10655484
5. 2-phospho-4-(cytidine 5'-diphospho)-2-C-methyl-D-erythritol => CMP + 2-C-methyl-D-erythritol-2,4-cyclodiphosphate (EC 4.6.1.12)
   enzyme: 2-C-methyl-D-erythritol 2,4-cyclodiphosphate synthase, encoded by ispF (b2746); cofactors: Mn2+; Km 2-phospho-4-(cytidine 5'-diphospho)-2-C-methyl-D-erythritol 410 µM; kcat 2-phospho-4-(cytidine 5'-diphospho)-2-C-methyl-D-erythritol 2.7 /s; evidence: experimental, PMID 10694574. Note: IspF can also convert 4-diphosphocytidyl-2-C-methyl-D-erythritol (the product of the IspD enzyme in the pathway) into 2-C-methyl-D-erythritol 3,4-cyclomonophosphate, but this compound does not appear to have any physiological relevance [PMID 10694574].
6. 2-C-methyl-D-erythritol-2,4-cyclodiphosphate + a reduced flavodoxin => (E)-4-hydroxy-3-methylbut-2-en-1-yl diphosphate + an oxidized flavodoxin + H2O + H+ (EC 1.17.7.3)
   enzyme: 1-hydroxy-2-methyl-2-(E)-butenyl 4-diphosphate synthase, encoded by ispG (b2515); cofactors: [4Fe-4S] iron-sulfur cluster, Mn2+; Km 2-C-methyl-D-erythritol-2,4-cyclodiphosphate 311 µM, 2-C-methyl-D-erythritol-2,4-cyclodiphosphate 560 µM; kcat 2-C-methyl-D-erythritol-2,4-cyclodiphosphate 0.395 /s; evidence: experimental, PMID 19919056, 11752431, 12434382, 16268586, 19821611
7. (E)-4-hydroxy-3-methylbut-2-en-1-yl diphosphate + a reduced flavodoxin => isopentenyl diphosphate + an oxidized flavodoxin + H2O (EC 1.17.7.4)
   enzyme: isopentenyl-diphosphate:NAD(P)+ oxidoreductase, encoded by ispH (b0029); cofactors: [4Fe-4S] iron-sulfur cluster, FAD, Co2+; evidence: experimental, PMID 12571359
8. isopentenyl diphosphate <=> dimethylallyl diphosphate (EC 5.3.3.2)
   enzyme: isopentenyl-diphosphate Δ-isomerase, encoded by idi (b2889); cofactors: Zn2+, Mg2+; inhibited by iodoacetamide, bromohydrin of isopentenyl pyrophosphate; Km isopentenyl diphosphate 9.5 µM, isopentenyl diphosphate 3.5 µM, dimethylallyl diphosphate 14.3 µM; evidence: experimental, PMID 10419945
9. (E)-4-hydroxy-3-methylbut-2-en-1-yl diphosphate + a reduced flavodoxin => dimethylallyl diphosphate + an oxidized flavodoxin + H2O (EC 1.17.7.4)
   enzyme: dimethylallyl-diphosphate:NAD(P)+ oxidoreductase, encoded by ispH (b0029); cofactors: [4Fe-4S] iron-sulfur cluster, FAD, Co2+; activated by pamidronate; inhibited by EDTA; evidence: experimental, PMID 12571359. Note: The use of NADH resulted in higher product yields than NADPH. Co2+ had higher efficacy as cofactor than Mn2+, Fe2+, Mg2+, Ni2+ or Zn2+ [PMID 12198182].
   follows step 6

Genes (10): dxs, dxr, ispD, ispE, ispF, ispG, ispH, idi, fldA, fldB

Pathway name: methylerythritol phosphate pathway I

Identifier: NONMEVIPP-PWY
Synonyms: nonmevalonate isopentenyl diphosphate biosynthesis; methylerythritol phosphate degradation; MEP degradation; deoxyxylulose phosphate pathway; DOXP pathway; Rohmer pathway; isopentenyl diphosphate biosynthesis -- mevalonate-independent; nonmevalonate isoprenoid pathway; MEP pathway
Pathway class: Methylerythritol Phosphate Pathways
Linked pathways: isopentenyl diphosphate -> polyisoprenoid biosynthesis (E. coli); dimethylallyl diphosphate -> polyisoprenoid biosynthesis (E. coli)
Evidence: experimental
References: PMID 10698701, 8645235, 11675382, 11180061, 10655484, 11752431

Summary:
Isopentenyl diphosphate (IPP) and its isomer dimethylallyl diphosphate (DMAPP) are the fundamental units in isoprenoid biosynthesis. E. coli derives its IPP and DMAPP from D-glyceraldehyde-3-phosphate and pyruvate via this pathway.

D-glyceraldehyde-3-phosphate and pyruvate are initially combined to yield 1-deoxy-D-xylylose 5-phosphate (DXP). DXP is then rearranged and reduced to generate the pathway's namesake compound, 2-C-methyl-D-erythritol 4-phosphate (MEP). In the third reaction MEP is converted into 4-diphosphocytidyl-2-C-methylerythritol, which is subsequently phosphorylated at the 2 position hydroxy group, yielding 4-diphosphocytidyl-2C-methylerythritol 2-phosphate. This product is then converted into 2-C-methyl-D-erythritol 2,4-cyclodiphosphate. This compound is then reduced to generate 1-hydroxy-2-methyl-2-(E)-butenyl 4-diphosphate. In the final step, this diphosphate compound is converted by a single enzyme into a 5-6:1 ratio of IPP and DMAPP. This ratio is subsequently adjusted to 3:7 by isopentenyl diphosphate isomerase. Both IPP and DMAPP then become the basic building blocks of polyisoprenoid biosynthesis. 

This pathway, which is not present in humans, is involved in production of phosphate-containing antigens recognized by γ-δ T lymphocytes [PMID 11675382].
